# The Mycobacterial Porin (MBP) Family (TC 1.B.24)

Transporter Classification Database family. Class 1: Channels/Pores; subclass 1.B: β-Barrel Porins. Superfamily: Outer Membrane Pore-forming Protein II (OMPP-II) Superfamily. 10 transport systems.

1.B.24.1.1  M. smegmatis porin, MspA (cation selective due to a high density of negative charges in the constriction zone, but it transports glucose, serine, hydrophilic β-lactams and (slowly) phosphate (Wolschendorf et al., 2007). The MspC paralogue appears to have the same specificity as MspA. Both can also transport fluoroquinolones and chloramphenicol but not the larger erythromycin, kanamycin, and vancomycin (Danilchanka et al., 2008). Also allows uptake of ferric iron (Jones and Niederweis, 2010). The 3-d structure is known (PDB#1UUN). It is a β-barrel with N- and C-termini of their single hairpins on the outside, and their chains run in an anti-clockwise direction around the central pore. Both of these characteristics are opposite in most gram-negative bacterial β-barrels (Remmert et al., 2010). Forms homo-octameric voltage-gated nanopores where each subunit contributes 2 TMSs to the 16 stranded β-barrel (Faller et al. 2004; Rodrigues et al. 2011; Pavlenok et al. 2012) that can be used for nanopore sequencing (Laszlo et al. 2016). MspA is a biosensor for DNA sequencing and many other applications by enabling the production of pores with distinct subunit mutations and pore diameters (Pavlenok et al. 2022). See Samineni et al. 2023 for details of this and other pore-forming proteins. MspA forms pores in the outer mycobacterial membrane (Samineni et al. 2023).
  Example: MspA of Mycobacterium smegmatis [Gram-positive bacteria]
  Substrates: iron(3+), phosphate(3-), cation, serine, chloramphenicol, beta-lactam antibiotic, fluoroquinolone antibiotic, glucose
  Protein: mspA (Q9RLP7) - Porin MspA - Mycolicibacterium smegmatis (strain ATCC 700084 / mc(2)155) (Mycobacterium smegmatis) - 1 TMS - Endoplasmic reticulum membrane / Multi-pass membrane protein
  Structures: 1UUN, 2V9U
  PMIDs: 10476028, 14976314
  Pfam: PF09203

1.B.24.1.2  MspA porin (233aas; one N-terminal alpha-helical TMS). This protein is almost identical to a cholate-transporting porin in R. jostii (RjpA; porin A) that is involved in cholate uptake (Somalinga and Mohn 2013).
  Example: MspA porin of Rhodococcus opacus (C1B943) [Actinobacteria]
  Substrates: cholate
  Protein: C1B943 - Putative porin MspA - Rhodococcus opacus (strain B4) - 1 TMS

1.B.24.1.3  MspA porin homologue (227aas; 1 N-terminal TMS) (shows significant similarity with members of both 1.B.24 and 1.B.58).
  Example: MspA porin of Gordonia effusa (H0QY58) [Actinobacteria]
  Substrates: molecule
  Protein: H0QY58 - Porin MspA - Gordonia effusa NBRC 100432 - 2 TMS

1.B.24.1.4  MspA porin homologue (289aas; 1 N-terminal TMS)
  Example: MspA porin of Tsukamurella paurometabola (D5UQW2) [Actinobacteria]
  Substrates: molecule
  Protein: D5UQW2 - Putative uncharacterized protein - Tsukamurella paurometabola (strain ATCC 8368 / DSM 20162 / JCM 10117 / NBRC 16120 / NCTC 13040)

1.B.24.1.5  RjpA outer membrane porin of 233 aas and 3 TMSs. Transports bile acids such as cholate (Somalinga and Mohn 2013).
  Example: RjpA of Rhodococcus jostii
  Substrates: cholate, bile acid
  Protein: Q0S9B5 - Possible porin protein - Rhodococcus jostii (strain RHA1) - 3 TMS

1.B.24.1.6  RjpB outer membrane porin of 233 aas and 3 TMSs. Transports bile acids such as cholate (Somalinga and Mohn 2013).
  Example: RjpB of Rhodococcus justii
  Substrates: cholate, bile acid
  Protein: Q0SC06 - Possible MspA porin - Rhodococcus jostii (strain RHA1) - 3 TMS

1.B.24.1.7  RjpC outer membrane porin of 283 aas and 1 - 3 TMSs. Transports bile acids such as cholate (Somalinga and Mohn 2013).
  Example: RjpC of Rhodococcus justii
  Substrates: cholate, bile acid
  Protein: Q0SBX7 - Uncharacterized protein - Rhodococcus jostii (strain RHA1) - 1 TMS

1.B.24.1.8  RjpD outer membrane porin of 233 aas and 3 TMSs. Transports bile acids such as cholate (Somalinga and Mohn 2013).
  Example: RjpD of Rhodococcus justii
  Substrates: cholate, bile acid
  Protein: Q0RYN1 - Possible porin protein MspA - Rhodococcus jostii (strain RHA1) - 2 TMS

1.B.24.1.9  
  Protein: mspD (A0R541) - Porin MspD - Mycolicibacterium smegmatis (strain ATCC 700084 / mc(2)155) (Mycobacterium smegmatis)

1.B.24.1.10  
  Substrates: cation
  Protein: mspC (A0R3I3) - Porin MspC - Mycolicibacterium smegmatis (strain ATCC 700084 / mc(2)155) (Mycobacterium smegmatis)